Reaction: 1-hexadecanoyl-2-(9Z,12Z-octadecadienoyl)-sn-glycero-3-phosphocholine (MNXM1107143) + H(+) (MNXM1) + CoA (MNXM727276) = 1-Palmitoylglycerophosphocholine (MNXM1107743) + (9Z,12Z)-octadecadienoyl-CoA (MNXM735506)
Mass and charge balanced.

The same reaction in each source database:
- SABIO-RK: Linoleoyl-CoA + Palmitoyllysophosphatidylcholine = Coenzyme A + 1-Palmitoyl-2-linoleoyl-sn-glycero-3-phosphocholine

Names: 1-acylglycerophosphocholine O-acyltransferase
EC numbers: 2.3.1.23 (1-acylglycerophosphocholine O-acyltransferase)
Source identifiers: SABIO-RK 14176
MetaNetX MNXR172076
